Reaction: Terpendole E <=> Terpendole G
KEGG reaction R10405

Equation
Terpendole E <=> Terpendole G

Compounds
Terpendole E (C20536, C28H39NO3)
Terpendole G (C20586, C28H37NO4)

Substrate-product pairs
Terpendole E / Terpendole G (RC03242)

Pathways
Indole diterpene alkaloid biosynthesis (map00403)
Biosynthesis of secondary metabolites (map01110)
